# PKG

Organism: Bos taurus
Source: iPTMnet
Note: the organism is that of the substrates

Substrates (phosphorylation sites) (1):
- KCNMA1 (potassium calcium-activated channel subfamily M alpha 1): S1151 (UniProt); S1154 (UniProt); PMID 11514553
